MAX
Organism: Homo sapiens

Complexes listed under this subunit:
- E2F6, MAX, MGA, L3MBTL2 [KEGG-MEDICUS]
- MAX x2 [PDB; PDB:1hlo, PDB:1r05, PDB:7rcu, PDB:5eyo]
- Rtg1p/Rtg3p complex: MITF, TFEB, MAX, MLX [Compleat; PMID 9032238]
- MYCL-MAX transcriptional activator complex: MYCL, MAX [ComplexPortal; PMID 14755292, 24384812]
- MGA-MAX transcriptional repressor complex: MAX, MGA [ComplexPortal; PMID 14755292, 10601024, 24384812]
- MYCN-MAX transcriptional activator complex: MYCN, MAX [ComplexPortal; PMID 14755292, 10597290, 24384812]
- MXI1-MAX transcriptional repressor complex: MXI1, MAX [ComplexPortal; PMID 14755292, 35203395, 24384812]
- MXD4-MAX transcriptional repressor complex: MAX, MXD4 [ComplexPortal; PMID 14755292, 35203395, 24384812]
- MXD3-MAX transcriptional repressor complex: MAX, MXD3 [ComplexPortal; PMID 14755292, 35203395, 24384812]
- MAD-MAX complex: MAX x2, MXD1 x2 [CORUM, Compleat, ComplexPortal, PDB, hu.MAP, hu.MAP2; PMID 8224841, 14755292, 30054853, 12553908; PDB:1nlw]